Organism: Homo sapiens
Source: HGNC, mainclass

Members (3):
- COL13A1, COL23A1, COL25A1

Category: Membrane associated collagens with interrupted triple helices